Data on one enzyme class from the literature (BRENDA) (part 2 of 5)
Reaction: acetyl-CoA + H2O + oxaloacetate = citrate + CoA

Unger, E.A.; Vasconcelos, A.C. Purification and characterization of mitochondrial citrate synthase (1989), Plant Physiol., 89, 719-723.
Organisms: Pisum sativum
Substrates and products: acetyl-CoA + oxaloacetate + H2O -> citrate + CoA
Activators (+): light (light activates up to 1.4fold, regulation in correlation with photosynthesis)
Specific activity: 664.2 µmol/min/mg
Localisation: mitochondrion
Source tissue: leaf
Purification: mitochondrial enzyme, antibody studies

Landschuetze, V.; Mueller-Roeber, B.; Willmitzer, L. Mitochondrial citrate synthase from potato: predominant expression in mature leaves and young flower buds (1995), Planta, 196, 756-764.
Organisms: Solanum tuberosum
Natural substrates and products: acetyl-CoA + oxaloacetate + H2O -> citrate + CoA (regulation); acetyl-CoA + oxaloacetate + H2O -> citrate + CoA (entry step to tricarboxylic acid cycle)
Substrates and products: acetyl-CoA + oxaloacetate + H2O -> citrate + CoA
Specific activity: northern blot analysis, activity in tissues; 0.02 µmol/min/mg (recombinant enzyme in crude E. coli enzyme extract)
Localisation: mitochondrion
Source tissue: flower bud; leaf (3fold higher in fully mature leaves than immature, declines in senescent leaves, expression and activity under developmental control); stolon; tuber
Molecular weight: amino acid sequence comparison
pH optimum: 7.4 (enzyme assay at)
Temperature optimum: 30 °C (enzyme assay at)
Cloning: functional expression in citrate synthase deficient Escherichia coli mutant strain K214 under control of lacZ promotor, DNA and amino acid sequence analysis

Muir, J.M.; Russell, R.J.M.; Hough, D.W.; Danson, M.J. Citrate synthase from the hyperthermophilic archaeon, Pyrococcus furiosus (1995), Protein Eng., 8, 583-592.
Organisms: Pyrococcus furiosus
Substrates and products: acetyl-CoA + oxaloacetate + H2O -> citrate + CoA
Metals and ions: KCl (5fold increase at 100-200 mM); NaCl (5fold increase at 100-200 mM)
KM: 0.0017 mM for acetyl-CoA (recombinant enzyme); 0.005 mM for oxaloacetate (recombinant enzyme)
Specific activity: 30 µmol/min/mg (purified recombinant enzyme from E. coli); 112.5 µmol/min/mg (recombinant enzyme)
Subunits: dimer (2 * 42600, SDS-PAGE)
Molecular weight: amino acid sequence alignment; secondary and tertiary structure; 42600 Da (2 * 42600, SDS-PAGE); 89700 Da (gel filtration)
pH optimum: 8 (enzyme assay at)
Temperature optimum: 55 °C (enzyme assay at)
Thermal stability: 100 °C (half-life: 20 min); 104 °C (half-life: 1 min)
Cloning: overexpression in Escherichia coli JM105, DNA and amino acid sequence analysis
Purification: recombinant enzyme from E. coli

Lee, S.; Park, C.; Yim, J. Characterization of citrate synthase purified from Drosophila melanogaster (1997), Mol. Cells, 7, 599-604.
Organisms: Drosophila melanogaster
Reaction and mechanism: acetyl-CoA + H2O + oxaloacetate = citrate + CoA (mechanism)
Substrates and products: acetyl-CoA + oxaloacetate + H2O -> citrate + CoA
Inhibitors (-): 2-oxoglutarate (competitive against oxaloacetate); ATP (competitive against acetyl-CoA); tricarboxylic acid cycle intermediates; propionyl-CoA (competitive against acetyl-CoA); succinyl-CoA (mixed-type inhibition)
Ki: 0.0024 mM for propionyl-CoA (versus acetyl-CoA, competitive); 0.0225 mM for propionyl-CoA (versus oxaloacetate, noncompetitive); 0.125 mM for ATP (versus acetyl-CoA); 0.38 mM for 2-oxoglutarate (versus oxaloacetate, competitive)
KM: 0.0031 mM for oxaloacetate; 0.0067 mM for acetyl-CoA
Specific activity: 112.5 µmol/min/mg (purified enzyme)
Subunits: dimer (2 * 48700, SDS-PAGE)
Molecular weight: amino acid composition; 48700 Da (2 * 48700, SDS-PAGE); 81000 Da (gel filtration)
pH optimum: 8-9
Temperature optimum: 45 °C
Purification: antibody studies

Pereira, D.S.; Donald, L.J.; Hesfield, D.J.; Duckworth, H.W. Active site mutants of Escherichia coli citrate synthase (1994), J. Biol. Chem., 269, 412-417.
Organisms: Escherichia coli
Substrates and products: acetyl-CoA + oxaloacetate + H2O -> citrate + CoA
Metals and ions: KCl (mutants, overview); KCl (39fold activation at saturating concentration, wild-type)
Inhibitors (-): 2-oxoglutarate (wild-type and mutants)
Ki: mutants, overview; 0.76 mM for 2-oxoglutarate (wild-type)
KM: mutants, with and without KCl, overview; 0.026 mM for oxaloacetate (wild-type); 0.12 mM for acetyl-CoA (wild-type)
Variants: D362A (acetyl-CoA binding site mutant, reduced turnover, increased Ki for oxaloacetate and 2-oxoglutarate); F383A (acetyl-CoA binding site mutant, reduced turnover); H229Q (active site mutant, reduced turnover, increased Ki for 2-oxoglutarate); H264A (acetyl-CoA binding site mutant, reduced turnover, increased Ki for oxaloacetate and 2-oxoglutarate); H305A (active site mutant, reduced turnover); effect of active-site mutantions on substrate binding; R314L (active site mutant, reduced turnover); R387L (active site mutant, reduced turnover); R407L (active site mutant, reduced turnover, increased Ki for oxaloacetate and 2-oxoglutarate)

Sandor, A.; Johnson, J.H.; Srere, P.A. Cooperation between enzyme and transporter in the inner mitochondrial membrane of yeast (1994), J. Biol. Chem., 269, 29609-29612.
Organisms: Saccharomyces cerevisiae
Natural substrates and products: acetyl-CoA + oxaloacetate + H2O -> citrate + CoA (regulation of mitochondrial uptake and efflux by citrate synthase activity)
Substrates and products: acetyl-CoA + oxaloacetate + H2O -> citrate + CoA
Localisation: mitochondrion (citrate uptake into mitochondria)

Mitchell, C.G.; Anderson, S.C.K.; El-Mansi, E.M.T. Purification and characterization of citrate synthase isoenzymes from Pseudomonas aeruginosa (1995), Biochem. J., 309, 507-511.
Organisms: Pseudomonas aeruginosa, Pseudomonas aeruginosa 8602
Substrates and products: acetyl-CoA + oxaloacetate + H2O -> citrate + CoA [Pseudomonas aeruginosa, Pseudomonas aeruginosa 8602]; acetyl-CoA + oxaloacetate + H2O -> citrate + CoA + H+ [Pseudomonas aeruginosa, Pseudomonas aeruginosa 8602]
Activators (+): AMP (isoenzyme CSI allosteric activation, 360% activity at 1mM, isoenzyme CSII not activated) [Pseudomonas aeruginosa]
Inhibitors (-): ADP (30% inhibition at 1 mM, only CS II) [Pseudomonas aeruginosa]; ATP (isoenzyme CSII, 30% activity at 1 mM, isoenzyme CSI not inhibited at 1 mM) [Pseudomonas aeruginosa]; NADH (78% inhibition by 0.1 mM of CS I, 15% inhibition of CS II at 1 mM; isoenzyme CSI 78% at 0.1 mM, allosteric, isoenzyme CSII 15% activity at 1 mM) [Pseudomonas aeruginosa]
KM: 0.002 mM for oxaloacetate (CS II) [Pseudomonas aeruginosa]; 0.002 mM for oxaloacetate (isoenzyme CSII) [Pseudomonas aeruginosa]; 0.05 mM for acetyl-CoA (CS II) [Pseudomonas aeruginosa]; 0.05 mM for acetyl-CoA (isoenzyme CSII) [Pseudomonas aeruginosa]; 0.86 mM for acetyl-CoA (CS I) [Pseudomonas aeruginosa]; 0.86 mM for acetyl-CoA (isoenzyme CSI) [Pseudomonas aeruginosa]; 0.96 mM for oxaloacetate (CS I) [Pseudomonas aeruginosa]; 0.96 mM for oxaloacetate (isoenzyme CSI) [Pseudomonas aeruginosa]
Specific activity: 0.045 µmol/min/mg (crude extract) [Pseudomonas aeruginosa]; 0.76 µmol/min/mg (isoenzyme CSI, Matrex Gel Red-A) [Pseudomonas aeruginosa]; 1.32 µmol/min/mg (isoenzymes CSI and CSII, DEAE-Sephacel) [Pseudomonas aeruginosa]; 4.7 µmol/min/mg (isozymes CS I and CS II) [Pseudomonas aeruginosa]; 4.71 µmol/min/mg (isoenzyme CSI, Sephadex G-200) [Pseudomonas aeruginosa]; 11.5 µmol/min/mg (isoenzyme CSII, Matrex Gel Red-A) [Pseudomonas aeruginosa]
Subunits: dimer (2 * 36500, CS II, SDS-PAGE) [Pseudomonas aeruginosa]; dimer (isoenzyme CSII 2 * 42000, SDS-PAGE) [Pseudomonas aeruginosa]; hexamer (6 * 42000, CS i, SDS-PAGE) [Pseudomonas aeruginosa]; hexamer (isoenzyme CSI 6 * 37500, SDS-PAGE) [Pseudomonas aeruginosa]; CS I expressed from different structural gene than CS II [Pseudomonas aeruginosa]
Molecular weight: amino acid composition [Pseudomonas aeruginosa]; 36500 Da (2 * 36500, CS II, SDS-PAGE) [Pseudomonas aeruginosa]; 37500 Da (isoenzyme CSI 6 * 37500, SDS-PAGE) [Pseudomonas aeruginosa]; 42000 Da (6 * 42000, CS i, SDS-PAGE) [Pseudomonas aeruginosa]; 42000 Da (isoenzyme CSII 2 * 42000, SDS-PAGE) [Pseudomonas aeruginosa]; 80300 Da (CS II, gel filtration) [Pseudomonas aeruginosa]; 80300 Da (native CSII, gel filtration) [Pseudomonas aeruginosa]; 240000 Da (gel filtration, CS I) [Pseudomonas aeruginosa]; 240000 Da (native CSI, gel filtration) [Pseudomonas aeruginosa]
Temperature optimum: 25 °C (enzyme assay at) [Pseudomonas aeruginosa]
Storage: 4°C, 20% glycerol, 0.2mM oxaloacetate, 6 months, isoenzyme CSII stable, isoenzyme CSI 45% loss of activity [Pseudomonas aeruginosa]
Purification: both isoenzymes [Pseudomonas aeruginosa]

Kojima, H.; Chiba, J.; Watanabe, Y.; Numata, O. Citrate synthase purified from Tetrahymena mitochondria is identical with Tetrahymena 14-nm filament protein (1995), J. Biochem., 118, 189-195.
Organisms: Tetrahymena pyriformis, Tetrahymena pyriformis W
Natural substrates and products: acetyl-CoA + oxaloacetate + H2O -> citrate + CoA (also acting as structural protein in oral morphogenesis and conjugation) [Tetrahymena pyriformis, Tetrahymena pyriformis W]
Substrates and products: acetyl-CoA + oxaloacetate + H2O -> citrate + CoA [Tetrahymena pyriformis, Tetrahymena pyriformis W]
Metals and ions: KCl (maximum activity at 150 mM) [Tetrahymena pyriformis]
Inhibitors (-): ATP [Tetrahymena pyriformis]; inhibited by a specific antibody against 49K protein [Tetrahymena pyriformis]
KM: 0.0283 mM for oxaloacetate [Tetrahymena pyriformis]; 0.0286 mM for acetyl-CoA [Tetrahymena pyriformis]
Specific activity: 35.1 µmol/min/mg (purified enzyme) [Tetrahymena pyriformis]
Localisation: mitochondrion [Tetrahymena pyriformis]
Subunits: x * 49000, SDS-PAGE [Tetrahymena pyriformis]
Molecular weight: 49000 Da (x * 49000, SDS-PAGE) [Tetrahymena pyriformis]
pH optimum: 7.8 [Tetrahymena pyriformis]

Takeda, T.; Kurasawa, Y.; Watanabe, Y.; Numata, O. Polymerization of highly purified Tetrahymena 14-nm filament protein/citrate synthase into filaments and its possible roles in regulation of enzymatic activity (1995), J. Biochem., 117, 869-874.
Organisms: Tetrahymena pyriformis
Natural substrates and products: acetyl-CoA + oxaloacetate + H2O -> citrate + CoA (also acting as structural protein in oral morphogenesis and conjugation)
Substrates and products: acetyl-CoA + oxaloacetate + H2O -> citrate + CoA
Inhibitors (-): elongation factor 1alpha (causes polymerization of 49K protein, reduced activity)
Specific activity: activity increased by depolymerization, decreased by polymerization, possible mode of regulation
pH optimum: 7.8 (assay at)
Temperature optimum: 37 °C (assay at)

James, K.D.; Bonete, M.J.; Byrom, D.; Danson, M.J.; Hough, D.W. Citrate synthase from Haloferax volcanii: enzyme purification and gene cloning (1991), Biochem. Soc. Trans., 20, 12S.
Organisms: Haloferax volcanii
Natural substrates and products: acetyl-CoA + oxaloacetate + H2O -> citrate + CoA (entry step to tricarboxylic acid cycle)
Substrates and products: acetyl-CoA + oxaloacetate + H2O -> citrate + CoA
Specific activity: 25.8 µmol/min/mg (purified enzyme)
Subunits: x * 45000, SDS-PAGE
Molecular weight: amino acid sequence; 45000 Da (x * 45000, SDS-PAGE)

Kocabryik, S.; Erduran, I.; Russell, R.J.M.; Danson, M.J.; Hough, D.W. The effect of C43 mutation on thermostability and kinetic properties of citrate synthase from Thermoplasma acidophilum (1996), Biochem. Biophys. Res. Commun., 224, 224-228.
Organisms: Thermoplasma acidophilum
Substrates and products: acetyl-CoA + oxaloacetate + H2O -> citrate + CoA
KM: 0.01 mM for oxaloacetate (recombinant wild-type and mutant S34C); 0.011 mM for acetyl-CoA (recombinant wild-type and mutant S43C)
Specific activity: 9 µmol/min/mg (S43C mutant); 51.4 µmol/min/mg (wild-type)
Variants: S43C (site-directed mutagenesis, 5.7fold reduced activity, unaltered Km values for the substrates and unaltered thermostability)
pH optimum: 8 (recombinant wild-type and mutant)
Thermal stability: effect of C43 mutation
Cloning: expression of wild-type and mutant in Escherichia coli
Purification: native and recombinant wild-type, the latter from E. coli and recombinant S43C mutant enzyme from E. coli

Kispal, G.; Srere, P.A. Studies on yeast peroxisomal citrate synthase (1991), Arch. Biochem. Biophys., 286, 132-137.
Organisms: Saccharomyces cerevisiae
Substrates and products: acetyl-CoA + oxaloacetate + H2O -> citrate + CoA
Inhibitors (-): ADP; AMP (only CS II); ATP (strong inhibition); no inhibition by NAD+; NADH (51% inhibition of peroxisomal isozyme, 12% inhibition of mitochondrial isozyme at 5 mM); NADP+ (only CS II slightly); NADPH (40% inhibition by 5 mM, both isoenzymes)
KM: 0.003 mM for oxaloacetate (mitochondrial isozyme CS I); 0.004 mM for acetyl-CoA (mitochondrial isozyme CS I); 0.006-0.007 mM for oxaloacetate (native and recombinant peroxisomal isozyme CS II); 0.011 mM for acetyl-CoA (native peroxisomal isozyme CS II); 0.013-0.014 mM for acetyl-CoA (recombinant peroxisomal isozyme CS II)
Specific activity: 70 µmol/min/mg (purified recombinant isozyme CS II)
Localisation: mitochondrial inner membrane (45% of CS II is bound to mitochondrial inner membrane and 2% of CS I); mitochondrion; peroxisome
Subunits: dimer (2 * 50000, CS II, SDS-PAGE)
Molecular weight: 50000 Da (2 * 50000, CS II, SDS-PAGE); 100000 Da (gel filtration); 100000 Da (CS II)
pH optimum: 8 (both mitochondrial and peroxisomal enzymes)
Stability: peroxisomal enzyme protected by oxaloacetate
Storage: -20°C, Tris-HCl buffer, pH 7.4, 50% glycerol, 1 month
Cloning: functional expression of peroxisomal isozyme CS II in citrate synthase deficient Escherichia coli mutant and wild-type Escherichia coli strain
Purification: recombinant peroxisomal isozyme CS II from E. coli

Molgat, G.F.; Donald, L.J.; Duckworth, H.W. Chimeric allosteric citrate synthases: construction and properties of citrate synthases containing domains from two different enzymes (1992), Arch. Biochem. Biophys., 298, 238-246.
Organisms: Acinetobacter calcoaceticus subsp. anitratus, Escherichia coli
Substrates and products: acetyl-CoA + oxaloacetate + H2O -> citrate + CoA [Escherichia coli, Acinetobacter calcoaceticus subsp. anitratus]
Metals and ions: KCl (mutants, overview) [Escherichia coli, Acinetobacter calcoaceticus subsp. anitratus]
Inhibitors (-): NADH (allosteric) [Acinetobacter calcoaceticus subsp. anitratus, Escherichia coli]
KM: 0.011 mM for oxaloacetate (wild-type) [Acinetobacter calcoaceticus subsp. anitratus]; 0.02 mM for oxaloacetate (wild-type) [Escherichia coli]; 0.11 mM for acetyl-CoA (wild-type) [Acinetobacter calcoaceticus subsp. anitratus]; 0.7 mM for acetyl-CoA (wild-type) [Escherichia coli]
kcat: chimeric mutants, overview [Escherichia coli, Acinetobacter calcoaceticus subsp. anitratus]; 78 s-1 for acetyl-CoA (wild-type, + 0.1 M KCl) [Acinetobacter calcoaceticus subsp. anitratus]; 81 s-1 for acetyl-CoA (wild-type, + 0.1 M KCl) [Escherichia coli]
Specific activity: influence of KCl on wild-type and mutants [Escherichia coli, Acinetobacter calcoaceticus subsp. anitratus]; 45 µmol/min/mg (purified wild-type enzyme) [Escherichia coli]; 57 µmol/min/mg (purified recombinant chimeric Acinetobacter-type protein with small E. coli domain) [Acinetobacter calcoaceticus subsp. anitratus]; 88 µmol/min/mg (purified wild-type enzyme) [Acinetobacter calcoaceticus subsp. anitratus]; 120 µmol/min/mg (purified recombinant chimeric E. coli-type protein with small Acinetobacter domain) [Escherichia coli]
Variants: chimeric proteins [Escherichia coli, Acinetobacter calcoaceticus subsp. anitratus]
Subunits: recombinant chimeric enzymes, domain functions, subunit organisation [Escherichia coli, Acinetobacter calcoaceticus subsp. anitratus]
Molecular weight: alignment of partial amino acid sequence [Escherichia coli, Acinetobacter calcoaceticus subsp. anitratus]
pH optimum: 7.8 (recombinant chimeric protein) [Escherichia coli]
Cloning: expression of a chimeric protein with one Acinetobacter domain in Escherichia coli, domain interactions, subunit interactions [Escherichia coli]; expression of a chimeric protein with one Escherichia coli domain in Escherichia coli, domain interactions, subunit interactions [Acinetobacter calcoaceticus subsp. anitratus]
Purification: recombinant chimeric protein from E. coli [Escherichia coli, Acinetobacter calcoaceticus subsp. anitratus]

Belova, L.L.; Sokolov, A.P.; Morgunov, I.G.; Trotsenko, YuA. Purification and characterization of citrate synthase from Methylobacterium extorquens - a methylotrophic producer of polyhydroxybutyrate (1997), Biochemistry, 62, 71-76.
Organisms: Methylorubrum extorquens
Natural substrates and products: acetyl-CoA + oxaloacetate + H2O -> citrate + CoA (involved in poly 3-hydroxybutyrate synthesis)
Substrates and products: acetyl-CoA + oxaloacetate + H2O -> citrate + CoA
Metals and ions: KCl (up to 80 mM)
Inhibitors (-): 2-oxoglutarate (no inhibition); ADP (no inhibition); ATP; NADH (no effect); NADPH (no inhibition)
KM: 0.012 mM for oxaloacetate; 0.084 mM for acetyl-CoA
Specific activity: 24 µmol/min/mg (purified enzyme)
Subunits: tetramer (4 * 66000, SDS-PAGE)
Molecular weight: 66000 Da (4 * 66000, SDS-PAGE); 260000 Da (gel filtration)
pH optimum: 8.6-9
Temperature optimum: 30 °C (enzyme assay at)
Storage: 4°C, Tris-HCl buffer, pH8.0, 50 mM glycerol, at least 1 week

Asai, T.; Takahashi, R.; Fujiola, T.; Tokuyama, T. Purification and properties of a citrate synthase from Nitrosomonas sp. TK794 and a comparison with the enzymes of another nitrifying bacteria (1995), J. Ferment. Bioeng., 79, 67-69.
Organisms: Nitrosomonas sp., Nitrosomonas sp. TK794
Substrates and products: acetyl-CoA + oxaloacetate + H2O -> citrate + CoA [Nitrosomonas sp., Nitrosomonas sp. TK794]
Metals and ions: KCl (at 0.1-100 mM) [Nitrosomonas sp.]
Inhibitors (-): 2-oxoglutarate (competitive against oxaloacetate; no inhibition) [Nitrosomonas sp.]; ATP (competitive against acetyl-CoA; no inhibition) [Nitrosomonas sp.]; HgCl2 [Nitrosomonas sp.]; not affected by EDTA [Nitrosomonas sp.]; N-ethylmaleimide (strong) [Nitrosomonas sp.]; p-chloromercuribenzoate (strong) [Nitrosomonas sp.]; SDS (strong inhibition) [Nitrosomonas sp.]; Zn2+ [Nitrosomonas sp.]
KM: 0.011 mM for oxaloacetate [Nitrosomonas sp.]; 0.247 mM for acetyl-CoA [Nitrosomonas sp.]
Specific activity: 288 µmol/min/mg (purified enzyme) [Nitrosomonas sp.]
Subunits: hexamer (6 * 44700, SDS-PAGE) [Nitrosomonas sp.]
Molecular weight: 44700 Da (6 * 44700, SDS-PAGE) [Nitrosomonas sp.]; 287000 Da (gel filtration) [Nitrosomonas sp.]
pH optimum: pI: 5.0 [Nitrosomonas sp.]; 7.5-8 [Nitrosomonas sp.]; 8.5 [Nitrosomonas sp.]
Temperature optimum: 40 °C [Nitrosomonas sp.]
pH stability: 6-8.5 [Nitrosomonas sp.]
Thermal stability: 40 °C (stable) [Nitrosomonas sp.]

Haggie, P.M.; Brindle, K.M. Mitochondrial citrate synthase is immobilized in vivo (1999), J. Biol. Chem., 274, 3941-3945.
Organisms: Saccharomyces cerevisiae
Natural substrates and products: acetyl-CoA + oxaloacetate + H2O -> citrate + CoA (entry step to tricarboxylic acid cycle)
Substrates and products: acetyl-CoA + oxaloacetate + H2O -> citrate + CoA
Localisation: mitochondrion (mitochondrial isozyme)
Molecular weight: enzyme participates in multienzyme complexes of enzymes belonging to tricarbonic acid cycle, probably substrate channeling, in vivo NMR measurements
Cloning: expression of labeled mitochondrial isozyme in Saccharomyces from plasmid, NMR measurements in vivo
Purification: mitochondrial isozyme

Ruijter, G.J.G.; Panneman, H.; Xu, D.B.; Visser, J. Properties of Aspergillus niger citrate synthase and effects of citA overexpression on citric acid production (2000), FEMS Microbiol. Lett., 184, 35-40.
Organisms: Aspergillus niger, Aspergillus niger N400 / DSM 2466 / ATCC 9029 / CBS 120.49
Natural substrates and products: acetyl-CoA + oxaloacetate + H2O -> citrate + CoA (contributes little to flux control in the pathway) [Aspergillus niger, Aspergillus niger N400 / DSM 2466 / ATCC 9029 / CBS 120.49]
Substrates and products: acetyl-CoA + oxaloacetate + H2O -> citrate + CoA [Aspergillus niger, Aspergillus niger N400 / DSM 2466 / ATCC 9029 / CBS 120.49]
KM: 0.007 mM for oxaloacetate (pH 7.5) [Aspergillus niger]; 0.014 mM for acetyl-CoA (pH 7.5) [Aspergillus niger]
Specific activity: 79 µmol/min/mg (purified enzyme) [Aspergillus niger]
Localisation: mitochondrion (N-terminal mitochondrial import signal sequence) [Aspergillus niger]; N-terminal mitochondrial signal and C-terminal peroxisomal target sequence, unclear if both are functional [Aspergillus niger]
Source tissue: mycelium [Aspergillus niger]
Subunits: dimer (2 * 48000, mitochondrial enzyme, SDS-PAGE) [Aspergillus niger]
Molecular weight: C-terminal amino acid sequence alignment [Aspergillus niger]; N-terminal protein sequence alignment [Aspergillus niger]; 48000 Da (2 * 48000, mitochondrial enzyme, SDS-PAGE) [Aspergillus niger]; 80000 Da (gel filtration) [Aspergillus niger]
pH optimum: 8.5 [Aspergillus niger]
Cloning: cloning and expression of citA in Aspergillus niger, 11fold overexpression does not increase the citrate activity level in vivo [Aspergillus niger]

Kocabiyik, S.; Erduran, I. The effect of valine substitution for glycine in the dimer interface of citrate synthase from Thermoplasma acidophilum on stability and activity (2000), Biochem. Biophys. Res. Commun., 275, 460-465.
Organisms: Thermoplasma acidophilum
Substrates and products: acetyl-CoA + oxaloacetate + H2O -> citrate + CoA
Activators (+): Guanidinium chloride (activation of recombinant wild-type 1.6fold at 0.5 M, inactivation at 1.6 M); Urea (activation of recombinant wild-type by 35% at up to 8 M, inactivation at 9.3 M)
Inhibitors (-): Guanidinium chloride (irreversible inactivation of recombinant wild-type at 1.6 M and of recombinant mutant G196V at 0.2 M, at 0.5 M activation of the wild-type); Urea (irreversible inactivation of recombinant wild-type at 9.3 M and of recombinant mutant G196V at 5 M, at up to 8 M activation of the wild-type)
KM: 0.0045 mM for acetyl-CoA (recombinant mutant G196V); 0.005 mM for acetyl-CoA (recombinant wild-type); 0.0057 mM for oxaloacetate (recombinant mutant G196V); 0.0066 mM for oxaloacetate (recombinant wild-type)
kcat: 0.0133 s-1 for acetyl-CoA (recombinant mutant G196V); 0.15 s-1 for acetyl-CoA (recombinant wild-type)
Specific activity: 0.008 µmol/min/mg (recombinant purified mutant G196V); 0.083 µmol/min/mg (recombinant purified wild-type)
Variants: G196V (site-directed mutagenesis, mutation interferes with dimerization, improper dimerization or dissociation of the dimer, reduced enzyme activity and conformational stability)
Subunits: dimer
pH optimum: 8 (enzyme assay at)
Temperature optimum: 55 °C (enzyme assay at)
Thermal stability: 80 °C (t1/2 of recombinant wild-type is 10 min, t1/2 of recombinant mutant G196V is 8 min, inactivation of the mutant occurs in 2 stages: a first slow and a second rapid one); 90 °C (mutant G196V: t1/2: below 1 min, t1/2 wild-type: 5 min)
Cloning: expression of wild-type and mutant in Escherichia coli
Purification: recombinant wild-type and mutant G196V from E. coli

Arnott, M.A.; Michael, R.A.; Thompson, C.R.; Hough, D.W.; Danson, M.J. Thermostability and thermoactivity of citrate synthases from the thermophilic and hyperthermophilic archaea, Thermoplasma acidophilum and Pyrococcus furiosus (2000), J. Mol. Biol., 304, 657-668.
Organisms: Pyrococcus furiosus, Thermoplasma acidophilum
Substrates and products: acetyl-CoA + oxaloacetate + H2O -> citrate + CoA [Pyrococcus furiosus, Thermoplasma acidophilum]
KM: 0.002 mM for oxaloacetate (wild-type) [Thermoplasma acidophilum]; 0.004 mM for acetyl-CoA (wild-type) [Pyrococcus furiosus]; 0.005 mM for acetyl-CoA (wild-type) [Thermoplasma acidophilum]; 0.015 mM for oxaloacetate (wild-type) [Pyrococcus furiosus]
Variants: D113A (site-directed mutagenesis, deletion of C-terminal amino acid residues which arrange the subunit contact, slightly increased Km for acetyl-CoA and oxaloacetate, slightly increased reaction velocity, reduced thermostability) [Pyrococcus furiosus]; D113S (site-directed mutagenesis, deletion of C-terminal amino acid residues which arrange the subunit contact, slightly decreased Km for acetyl-CoA and oxaloacetate, slightly increased reaction velocity, reduced thermostability) [Pyrococcus furiosus]; construction of mutant with disrupted inter-subunit ionic network by partly eleminating the C-terminal end amino acid residues, increased Km for substrates, reduced thermostability [Pyrococcus furiosus]; construction of chimeric enzyme mutants with mix of the large and small subunits of Thermoplasma acidophilum and Pyrococcus furiosus, functional analysis of the subunits [Pyrococcus furiosus, Thermoplasma acidophilum]
Subunits: dimer [Pyrococcus furiosus, Thermoplasma acidophilum]; chimeric mutants with exchanged large and small subunits between Thermoplasma acidophilum and Pyrococcus furiosus, the large subunit is responsible for subunit interaction, the small subunit is responsable for catalytic activity [Pyrococcus furiosus, Thermoplasma acidophilum]
pH optimum: 8 (enzyme assay at) [Pyrococcus furiosus, Thermoplasma acidophilum]
Temperature optimum: 65 °C (enzyme mutant lacking 13 amino acid residues of the C-terminal) [Pyrococcus furiosus]; 65-70 °C (chimeric mutant containing the large subunit of Pyrcoccus furiosus and the small subunit of Thermoplasma acidophilum) [Pyrococcus furiosus, Thermoplasma acidophilum]; 70-75 °C (wild-type) [Thermoplasma acidophilum]; 75 °C (enzyme mutant lacking 2 amino acid residues of the C-terminal) [Pyrococcus furiosus]; 80 °C (mutants D113S and D113A) [Pyrococcus furiosus]; 90 °C (above, wild-type) [Pyrococcus furiosus]; 90 °C (chimeric mutant containing the large subunit of Thermoplasma acidophilum and the small subunit of Pyrcoccus furiosus) [Pyrococcus furiosus, Thermoplasma acidophilum]
Temperature range: 40-90 °C [Pyrococcus furiosus, Thermoplasma acidophilum]
Thermal stability: thermostability of wild-type and chimeric mutants [Pyrococcus furiosus, Thermoplasma acidophilum]
Crystal structure: crystal structure analysis of chimeric mutants with exchange of large and small subunits between Thermoplasma acidophilum and Pyrococcus furiosus [Pyrococcus furiosus, Thermoplasma acidophilum]
Cloning: expression of chimeric mutant in Escherichia coli citrate synthase deficient strain MOB154 [Thermoplasma acidophilum]; expression of wild-type, chimeric mutant and site-directed mutants in Escherichia coli citrate synthase deficient strain MOB154 [Pyrococcus furiosus]
Purification: recombinant chimeric mutants from E. coli [Thermoplasma acidophilum]; recombinant wild-type, chimeric mutants, C-terminal deletion mutants, and D113 mutants from E. coli [Pyrococcus furiosus]

Pettersson, H.; Olsson, P.; Bulow, L.; Pettersson, G. Kinetics of the coupled reaction catalyzed by a fusion protein of yeast mitochondrial malate dehydrogenase and citrate synthase (2000), Eur. J. Biochem., 267, 5041-5046.
Organisms: Saccharomyces cerevisiae
Reaction and mechanism: acetyl-CoA + H2O + oxaloacetate = citrate + CoA (free diffusion mechanism, no channeling of oxaloacetate from malate dehydrogenase)
Substrates and products: acetyl-CoA + oxaloacetate + H2O => citrate + CoA (no channeling of oxaloacetate between malate dehydrogenase and citrate synthase in a recombinant fusion protein using a coupled assay)
Specific activity: 213 µmol/min/mg (purified fusion protein of citrate synthase and mitochondrial malate dehydrogenase, coupled assay)
Variants: no channeling of oxaloacetate between malate dehydrogenase and citrate synthase in a recombinant fusion protein using a coupled assay
Cloning: cloning of His-tagged fusion protein of citrate synthase and mitochondrial malate dehydrogenase, expression in Escherichia coli
Purification: recombinant His-tagged fusion protein of citrate synthase and mitochondrial malate dehydrogenase from E. coli

Tabrett, C.A.; Copeland, L. Biochemical controls of citrate synthase in chickpea bacteroids (2000), Arch. Microbiol., 173, 42-48.
Organisms: Cicer arietinum, Mesorhizobium ciceri, Mesorhizobium ciceri CC 1192
Substrates and products: acetyl-CoA + oxaloacetate + H2O -> citrate + CoA [Cicer arietinum, Mesorhizobium ciceri, Mesorhizobium ciceri CC 1192]
Metals and ions: KCl (40% activation at 50 mM, 30% activation at 100 mM) [Mesorhizobium ciceri]; NaCl, NH4Cl, CsCl, and RbCl have no effect [Mesorhizobium ciceri]
Activators (+): Urea (isocitrate, (R)-3-hydroxybutyrate, malonate, pyruvate, acetoacetyl have no effect) [Mesorhizobium ciceri]
Inhibitors (-): 2-oxoglutarate (30% inhibition at 1 mM) [Cicer arietinum]; 2-oxoglutarate (no inhibition) [Mesorhizobium ciceri]; acetyl-CoA (no inhibition) [Mesorhizobium ciceri]; ADP (no inhibition) [Mesorhizobium ciceri]; AMP (no inhibition) [Mesorhizobium ciceri]; ATP (30% inhibition at 1 mM) [Cicer arietinum]; ATP (no inhibition) [Mesorhizobium ciceri]; CaCl2 (50% inhibition at 10 mM, not reversible by KCl) [Mesorhizobium ciceri]; cAMP (no inhibition) [Mesorhizobium ciceri]; citrate (50% inhibition at 2.5 mM) [Mesorhizobium ciceri]; CoA (50% inhibition at 0.2 mM) [Mesorhizobium ciceri]; L-malate (no inhibition) [Mesorhizobium ciceri]; MgCl2 (50% inhibition at 7 mM, not reversible by KCl) [Mesorhizobium ciceri]; isocitrate, (R)-3-hydroxybutyrate, malonate, pyruvate, acetoacetyl, NaCl, NH4Cl, CsCl, and RbCl have no effect [Mesorhizobium ciceri]; NaCl (no effect) [Mesorhizobium ciceri]; NADH (no effect) [Cicer arietinum]; NADH (complete inhibition at 1 mM, completely reversible by NAD+) [Mesorhizobium ciceri]; NADP+ (no inhibition) [Mesorhizobium ciceri]; NADPH (no inhibition) [Mesorhizobium ciceri]; oxaloacetate (no inhibition) [Mesorhizobium ciceri]
Ki: 0.023 mM for NADH [Mesorhizobium ciceri]
KM: 0.088 mM for acetyl-CoA (in presence of 100 mM KCl) [Mesorhizobium ciceri]; 0.174 mM for acetyl-CoA (in absence of KCl) [Mesorhizobium ciceri]
Specific activity: 0.87 µmol/min/mg (partially purified enzyme) [Cicer arietinum]; 1.25 µmol/min/mg (partially purified enzyme) [Mesorhizobium ciceri]
Source tissue: root nodule [Cicer arietinum]; root nodule (bacteroids formed in symbiosis with Cicer arietinum plants) [Mesorhizobium ciceri]
Molecular weight: 78000 Da (gel filtration) [Cicer arietinum]; 228000 Da (gel filtration) [Mesorhizobium ciceri]
pH optimum: 7.3-7.8 [Mesorhizobium ciceri]
Stability: freeze-drying results in 70% loss of activity [Mesorhizobium ciceri]; KCl stabilizes [Mesorhizobium ciceri]
Storage: 4°C, 25 mM Tris-HCl, pH 7.7, loss of 80% activity within 3 days, 50 mM KCl protects [Mesorhizobium ciceri]
Purification: partial [Cicer arietinum, Mesorhizobium ciceri]

Salomon, M.; Buchholz, F. Effects of temperature on the respiration rates and the kinetics of citrate synthase in two species of Idotea (Isopoda, Crustacea) (2000), Comp. Biochem. Physiol. B, 125B, 71-81.
Organisms: Idotea baltica, Idotea emarginata
Natural substrates and products: acetyl-CoA + oxaloacetate + H2O -> citrate + CoA [Idotea baltica, Idotea emarginata]
KM: affinity for oxaloacetate is increased at adaption of growth temperature from 5 to 15°C [Idotea emarginata]

Enzyme: EC 2.3.3.16: citrate synthase (unknown stereospecificity).
Unger 1989, Protein: cv. Progress 9
Landschuetze 1995, Protein: cv. Desiree; mitochondrial isozyme
Sandor 1994, Protein: wild-type strains and citrate synthase deficient strain; mitochondrial isozyme
Mitchell 1995, Protein: 2 enzyme isoforms with different molecular weight, kinetic and regulatory properties, CS I and CS II; mutant PAC514 [Pseudomonas aeruginosa]; mutant PAC514 [Pseudomonas aeruginosa 8602]
Kojima 1995, Protein: identical with 14-nm filament protein, i.e. 49K protein [Tetrahymena pyriformis]
Takeda 1995, Protein: identical with 14-nm filament protein, i.e. 49K protein
Kispal 1991, Protein: peroxisomal isozyme CS II and mitochondrial isozyme CS I
Belova 1997, Names used: CS
Haggie 1999, Protein: 3 isozymes
Haggie 1999, Names used: enzyme participates in multienzyme complexes of enzymes belonging to tricarboxylic acid cycle, probably substrate channeling, in vivo NMR measurements
Ruijter 2000, Protein: citA (Q9P8D6) (gene citA) [Aspergillus niger, Aspergillus niger N400 / DSM 2466 / ATCC 9029 / CBS 120.49]
Kocabiyik 2000, Names used: CS
Pettersson 2000, Protein: recombinant fusion protein of yeast citrate synthase and mitochondrial malate dehydrogenase
Tabrett 2000, Protein: bacteroids formed in symbiosis with Cicer arietinum plants [Mesorhizobium ciceri, Mesorhizobium ciceri CC 1192]
Salomon 2000, Protein: isopod, crustacea [Idotea baltica, Idotea emarginata]
Salomon 2000, Names used: CS [Idotea baltica, Idotea emarginata]